MNXR201656: reaction in the MetaNetX namespace

Reaction: diphosphate (MNXM11) + fusoxypene A (MNXM1377555) = (2E,6E,10E,14E)-geranylfarnesyl diphosphate (MNXM732668)
Mass and charge balanced.
Compounds:
- diphosphate (MNXM11; chebi:33019), HO7P2, charge -3, SMILES [H]OP(=O)([O-])OP(=O)([O-])[O-]
- fusoxypene A (MNXM1377555; chebi:191385), C25H40, charge 0, SMILES CC(C)[C@@H]1CC[C@@]2(C)CC3=C(C[C@H]12)[C@]1(C)[C@H]2CC[C@@H](C)[C@]21CC[C@H]3C
- (2E,6E,10E,14E)-geranylfarnesyl diphosphate (MNXM732668; chebi:57907), C25H41O7P2, charge -3, SMILES CC(C)=CCC/C(C)=C/CC/C(C)=C/CC/C(C)=C/CC/C(C)=C/COP(=O)([O-])OP(=O)([O-])[O-]

The same reaction in each source database:
- Rhea 71979: (2E,6E,10E,14E)-geranylfarnesyl diphosphate = fusoxypene A + diphosphate
